# DNA excision repair protein ERCC-6-like
KEGG ortholog K20093
Symbol: ERCC6L, PICH
EC: 5.6.2.-

## Functional classification
KEGG Orthology (KO) > Brite Hierarchies > Protein families: genetic information processing > Chromosome and associated proteins
Chromosome and associated proteins > Eukaryotic type > Centromeric chromatin formation proteins > SAC (spindle assembly checkpoint) factors > Others

## Genes in model organisms
Homo sapiens (human): ERCC6L
Mus musculus (house mouse): Ercc6l
Arabidopsis thaliana (thale cress): CHR24
Rattus norvegicus (rat): Ercc6l
Danio rerio (zebrafish): ercc6l
Oryza sativa japonica (Japanese rice): 9266414

## Cross-references
GO: 0003678

## References
Baumann C et al. PICH, a centromere-associated SNF2 family ATPase, is regulated by Plk1 and required for the spindle checkpoint. Cell 128:101-14 (2007) PMID:17218258
